Mybl1 (Myb proto-oncogene like 1)
Mus musculus, TRRUST v2

Content: regulatory links found by sentence-based text mining and checked by hand

Targets, direction not stated (1):
- Rfx2 (regulatory factor X, 2 (influences HLA class II expression)): PMID 20003220
